Agpat1 (MGI:MGI:1932075)
GO-CAM causal activity model. Organism: Mus musculus.

Annotated activities:
- Agpat1 has 1-acylglycerol-3-phosphate O-acyltransferase activity [direct assay: PMID 9299423]
- Agpat1 acts causally upstream of or within phosphatidic acid biosynthetic process [direct assay: PMID 9299423]